MNXR168620: reaction in the MetaNetX namespace

Reaction: hexadecanoate + H(+) + 2-(9Z,12Z)-octadecadienoyl-sn-glycero-3-phosphoethanolamine = 1-hexadecanoyl-2-(9Z,12Z-octadecadienoyl)-sn-glycero-3-phosphoethanolamine + H2O
Mass and charge balanced.
Compounds:
- hexadecanoate (MNXM108; chebi:7896), C16H31O2, charge -1, SMILES CCCCCCCCCCCCCCCC(=O)[O-]
- H(+) (MNXM1; mnx:PROTON), H, charge 1, SMILES [H+]
- 2-(9Z,12Z)-octadecadienoyl-sn-glycero-3-phosphoethanolamine (MNXM60782; chebi:76090), C23H44NO7P, charge 0, SMILES CCCCC/C=C\C/C=C\CCCCCCCC(=O)O[C@H](CO)COP(=O)([O-])OCC[NH3+]
- 1-hexadecanoyl-2-(9Z,12Z-octadecadienoyl)-sn-glycero-3-phosphoethanolamine (MNXM32503; chebi:73008), C39H74NO8P, charge 0, SMILES CCCCC/C=C\C/C=C\CCCCCCCC(=O)O[C@H](COC(=O)CCCCCCCCCCCCCCC)COP(=O)([O-])OCC[NH3+]
- H2O (WATER; mnx:WATER), H2O, charge 0, SMILES [H]O[H]

The same reaction in each source database:
- Rhea 45164: 1-hexadecanoyl-2-(9Z,12Z-octadecadienoyl)-sn-glycero-3-phosphoethanolamine + H2O = 2-(9Z,12Z)-octadecadienoyl-sn-glycero-3-phosphoethanolamine + hexadecanoate + H(+)
